Adarb1 (MGI:MGI:891999)
GO-CAM causal activity model. Organism: Mus musculus.

Annotated activities:
- Adarb1 acts causally upstream of or within innervation [mutant phenotype: PMID 20826656]
- Adarb1 acts causally upstream of or within spinal cord ventral commissure morphogenesis [mutant phenotype: PMID 20826656]
- Adarb1 acts causally upstream of or within motor behavior [mutant phenotype: PMID 20826656]
- Adarb1 acts causally upstream of or within facial nerve morphogenesis [mutant phenotype: PMID 20826656]
- Adarb1 acts causally upstream of or within adenosine to inosine editing [mutant phenotype: PMID 20826656]
- Adarb1 acts causally upstream of or within neuromuscular synaptic transmission [mutant phenotype: PMID 20826656]
- Adarb1 acts causally upstream of or within muscle tissue morphogenesis [mutant phenotype: PMID 20826656]
- Adarb1 acts causally upstream of or within neuromuscular process controlling posture [mutant phenotype: PMID 20826656]
- Adarb1 acts causally upstream of or within multicellular organism growth [mutant phenotype: PMID 20826656]
- Adarb1 acts causally upstream of or within motor neuron apoptotic process [mutant phenotype: PMID 20826656]
- Adarb1 acts causally upstream of or within hypoglossal nerve morphogenesis [mutant phenotype: PMID 20826656]
Other statements:
- Adarb1 (located in nucleus) [direct assay: PMID 20826656]